Caption: Radiation exposure triggers cellular reactions and organ damage, leading to radiation‐induced injuries. It damages DNA, causing both normal and cancerous cells to undergo apoptosis and necrosis, respectively. Immune cells, particularly macrophages and lymphocytes, respond by releasing anti‐inflammatory cytokines, such as TGF‐β and IL‐10, and pro‐inflammatory mediators, such as IL‐1 and TNF. These cytokines activate pathways that enhance inflammation. Mitochondria generate reactive oxygen species (ROS) and nitric oxide (NO), which contribute to oxidative stress and tissue injury. Various types of radiation, including x‐rays, gamma rays, and ultraviolet rays, can cause this damage. Following exposure, fibrosis often affects the liver, lungs, kidneys, skin, and brain. Acute symptoms may include hepatomegaly, renal nephritis, brain gliomas, and gastrointestinal issues, such as ulcers and diarrhea. Chronic exposure can result in tissue necrosis, cellular apoptosis, functional impairment, and organ failure, emphasizing the need for effective mitigation strategies
Paper: Epithelial–Mesenchymal Transition in Cancer: Insights Into Therapeutic Targets and Clinical Implications. Dhasarathdev Srinivasan, et al. MedComm (2020). 2025 Sep;6(9). PMC12394892, F6
Pathway figure: Radiation exposure triggers cellular reactions and organ damage, leading to radiation‐induced injuries
